MNXR186920: reaction in the MetaNetX namespace

Reaction: (25R)-3-oxocholest-4-en-26-al (MNXM145953) + 2 Oxidized-ferredoxins (MNXM588581) + 2 H2O (WATER) = (25R)-3-oxocholest-4-en-26-ol (MNXM145954) + 2 H(+) (MNXM1) + 2 Reduced-ferredoxins (MNXM681091) + O2 (MNXM735438)
Mass and charge balanced.
Compounds:
- (25R)-3-oxocholest-4-en-26-al (MNXM145953; chebi:83862), C27H42O2, charge 0, SMILES C[C@H](CCC[C@@H](C)C=O)[C@H]1CC[C@H]2[C@@H]3CCC4=CC(=O)CC[C@]4(C)[C@H]3CC[C@]12C
- Oxidized-ferredoxins (MNXM588581; seedM:cpd27757), Fe2S2*8, charge 6, SMILES [*][*][Fe+3]1([*][*])S[Fe+3]([*][*])([*][*])S1
- H2O (WATER; mnx:WATER), H2O, charge 0, SMILES [H]O[H]
- (25R)-3-oxocholest-4-en-26-ol (MNXM145954; chebi:83861), C27H44O2, charge 0, SMILES C[C@@H](CO)CCC[C@@H](C)[C@H]1CC[C@H]2[C@@H]3CCC4=CC(=O)CC[C@]4(C)[C@H]3CC[C@]12C
- H(+) (MNXM1; mnx:PROTON), H, charge 1, SMILES [H+]
- Reduced-ferredoxins (MNXM681091; seedM:cpd28082), Fe2S2*8, charge 5, SMILES [*][*][Fe+2]1([*][*])S[Fe+3]([*][*])([*][*])S1
- O2 (MNXM735438; chebi:15379), O2, charge 0, SMILES O=O

The same reaction in each source database:
- ModelSEED rxn46522: O2 + 2 H+ + 2 Reduced-ferredoxins + (25R)-26-hydroxycholest-4-en-3-one = 2 H2O + 2 Oxidized-ferredoxins + (25R)-26-oxocholest-4-en-3-one
